Category: Malignant neoplasm of stomach
Organism: Homo sapiens
Source: DisGeNet, disease

Members (292):
- ABT1, ACAD8, ACE, ACTC1, ADRB1, ADRB2, AFP, AGTR2, AHR, AKR1C3, ALB, ALDH1A3, ALDH7A1, ALDOB, ALOX5, ANXA5, APC, APEX1, APOA1, AREG, ARFGAP2, ARID1A, ARL6IP5, ATM, ATP6V0D2, ATR, AURKB, AXIN2, BAP1, BCL2L1, BDNF, BID, BIRC2, BIRC5, BLVRB, BMP2, BMP7, BNIP3, BOP1, BRAF, CA1, CA2, CASP10, CASP8, CAV1, CCND1, CCT7, CD44, CDH1, CDH2
- CDK4, CDKN1A, CDKN1B, CDKN2A, CDKN2D, CHEK2, CHFR, CKB, CLCN3, CLDN3, CLN3, CNPY2, COPS7A, CPSF1, CST1, CST7, CTNNA2, CTSC, CTSL, CXCL8, CYP2A6, DCBLD2, DDB1, DES, DLC1, DNMT1, DNMT3B, DPAGT1, DPYD, EBI3, ECHS1, EEF1A1, EEF1A2, EGFR, ENO1, EPHX3, ERBB2, ERBB3, ERCC1, ERCC2, EXOSC5, F2R, FADS1, FAM168A, FAT4, FBP1, FCGBP, FGFR2, FGG, FHIT
- FILIP1, FKBP2, FSD1, FST, FYN, GADD45A, GAST, GKN1, GLI3, GMPR2, GREM1, GSTP1, HBEGF, HIKESHI, HMOX1, HNRNPL, HOXA2, HRAS, HRH4, HSPA8, HSPB1, HSPD1, HTR1A, ICAM2, ID4, IDH3B, IGFBP3, IGFBP7, IL1B, IL1RN, IL32, IL6, IL6R, ING1, IRF1, IRS2, ITGA5, ITGA8, JUN, KISS1, KISS1R, KLF6, KLK10, KMT2A, KMT2C, KRAS, KRT20, KRT8, LGALS3, LRRC3B
- M6PR, MAPK1, MAPK3, MAPK8, MARK1, MBD3L2, MET, MIA, MLF1, MLH1, MMP10, MMP7, MRPL13, MRPS11, MRPS18B, MSH2, MSLN, MSX1, MT2A, MTHFR, MTSS1, MUC1, MUC6, MUTYH, MX1, MYC, NAXD, NBAS, NDUFA2, NDUFS1, NDUFV1, NOP56, NOS3, NPM1, NT5E, PA2G4, PAX6, PDHA1, PGAM1, PHB1, PIK3CA, PLAGL1, PLAU, PLCE1, PLIN2, PLPP1, POLE, POLR1H, POLR3K, PPARG
- PPIA, PPIC, PPP2R1A, PRDX5, PREP, PRKAA1, PRKAB1, PRKCB, PRNP, PRPF19, PSCA, PTGS2, PTOV1, PTPA, PTPRF, PTPRG, PTPRT, PUS1, PYCARD, RAD23A, RANBP10, RARB, RARRES1, RBP1, RBP4, REG4, RGS2, RHOA, RNF43, RORA, RPL13, RPL15, RPL18, RPS15, RPS19, RPS21, RPS26, RPS6, RRP9, RUNX3, RXRB, SCRN1, SELENBP1, SERBP1, SERPINA1, SERPINB2, SERPINE1, SLC1A2, SMAD4, SNAI1
- SNRPB, SNX5, SOD2, SPRR2A, SPZ1, SREBF2, STAT3, SUCLG1, SYMPK, TAF15, TBX3, TFAP2C, TGFA, THBD, TIMP3, TMEM63A, TNF, TNFRSF9, TNFSF9, TP53, TPM3, TRAP1, TUBA1C, TWIST1, TYMP, TYMS, UBR5, UBXN1, ULBP2, UMPS, URM1, WDR46, WIF1, WWOX, XAF1, XRCC1, XRCC3, ZBTB20, ZNF160, ZNF177, ZNF559, ZNF593